Prostaglandin reductase 2 (gene PTGR2, UniProt Q8VDQ1, HMDBP13487); also called PRG-2, 15-oxoprostaglandin 13-reductase, Zinc-binding alcohol dehydrogenase domain-containing protein 1

Organism: Mus musculus
EC: 1.3.1.48
Specific function: Functions as 15-oxo-prostaglandin 13-reductase and acts on 15-keto-PGE1, 15-keto-PGE2, 15-keto-PGE1-alpha and 15-keto-PGE2-alpha with highest activity towards 15-keto-PGE2. Overexpression represses transcriptional activity of PPARG and inhibits adipocyte differentiation.
Domains: ADH_zinc_N (PF00107), ADH_N_2 (PF16884)

Associated metabolites:
F1alpha

Gene Ontology:
Biological process: prostaglandin metabolic process
Cellular component: mitochondrion; cytosol
Molecular function: 15-oxoprostaglandin 13-oxidase activity; 13-prostaglandin reductase activity

References:
PMID 15489334, PMID 16141072, PMID 19000823, PMID 21183079, PMID 17449869, PMID 15229897